SynGO synapse annotation of Gabra2
Organism: Rattus norvegicus
Type: Gene Ontology causal activity model
Rationale: Immuno EM for GABAA alpha 2 in HC pyramidal cells 27/3/2018 Pim - Literal: "Immunoparticles for GABAAreceptor subunitsappeared over the image of the postsynaptic membrane, the synapticcleft and the presynaptic membrane as well as above the pre- andpostsynaptic cytoplasm. This presumably occurs because the centreof immunoparticles may be up to 25 nm from the epitope, and thesynapses are cut at various angles, but the contribution of the presynaptic membrane to the labelling cannot be excluded ....". Experimental description: hree adult male Wistar rats (" 150 g; animal codes: 2/59/99, 9/61/ 99, 2/61/99) obtained from Charles River, UK, were anaesthetized with Sagatal (pentobarbitone sodium, 220 mg/kg i.p.) and perfused through the heart with 0.9% NaCl followed by oxative containing 4% paraformaldehyde, 0.05% glutaraldehyde, and " 0.2% picric acid in 0.1 M phosphate buffer (PB; pH = 7.4) for 20±25 min.
Gene products: Gabra2

Annotated activities:
1. activity of Gabra2 [electron microscopy, immunodetection assay: PMID 11168550]
   occurs in: presynaptic active zone membrane (part of GABA-ergic synapse (part of hippocampal formation)) [PMID 11168550]